A KEGG ortholog group

Pathways
  Two-component system (map02020)

Name of this ortholog: lia operon protein LiaG
KEGG ortholog K11621
Symbol: liaG

Genes in model organisms
  Bacillus subtilis subsp. subtilis 168: liaG
